L-valine biosynthesis in Methanothermobacter thermautotrophicus (strain ATCC 29096 / DSM 1053 / JCM 10044 / NBRC 100330 / Delta H) (Methanobacterium thermoautotrophicum)

Class: Amino-acid biosynthesis

Sub-pathway: L-valine from pyruvate
Step 1 of 4: Probable acetolactate synthase small subunit, gene ilvH (MTH_1443), UniProt O27492, EC 2.2.1.6
  2 pyruvate + H(+) = (2S)-2-acetolactate + CO2 [RHEA:25249]
Step 2 of 4: Ketol-acid reductoisomerase (NADP(+)), gene ilvC (MTH_1442), UniProt O27491, EC 1.1.1.86
  (2R)-2,3-dihydroxy-3-methylbutanoate + NADP(+) = (2S)-2-acetolactate + NADPH + H(+) [RHEA:22068]
  (2R,3R)-2,3-dihydroxy-3-methylpentanoate + NADP(+) = (S)-2-ethyl-2-hydroxy-3-oxobutanoate + NADPH + H(+) [RHEA:13493]
  Cofactors: Mg(2+)
  Evidence for the pathway: by sequence model
Step 3 of 4: Dihydroxy-acid dehydratase, gene ilvD (MTH_1449), UniProt O27498, EC 4.2.1.9
  (2R)-2,3-dihydroxy-3-methylbutanoate => 3-methyl-2-oxobutanoate + H2O [RHEA:24809]
  (2R,3R)-2,3-dihydroxy-3-methylpentanoate => (S)-3-methyl-2-oxopentanoate + H2O [RHEA:27694]
  Cofactors: [2Fe-2S] cluster, Mg(2+)
  Evidence for the pathway: by sequence model
Step 4 of 4: Putative branched-chain-amino-acid aminotransferase, gene ilvE (MTH_1430), UniProt O27481, EC 2.6.1.42
  L-leucine + 2-oxoglutarate = 4-methyl-2-oxopentanoate + L-glutamate [RHEA:18321]
  L-isoleucine + 2-oxoglutarate = (S)-3-methyl-2-oxopentanoate + L-glutamate [RHEA:24801]
  L-valine + 2-oxoglutarate = 3-methyl-2-oxobutanoate + L-glutamate [RHEA:24813]
  Cofactors: pyridoxal 5'-phosphate
  Function: Acts on leucine, isoleucine and valine.
